Relations of Homo sapiens MZF1 in Comparative Toxicogenomics Database, through Pathway Commons
Gene-to-gene relations here were derived automatically, often by joining two papers through a shared chemical. They need not mean that one gene acts on the other.

MZF1 has its expression controlled by NOG [PMID 27188386].
MZF1 has its state changed by CD247 [PMID 18495781, 24792400]; CD28 [PMID 18495781, 24792400]; CD3D [PMID 18495781, 24792400]; CD3E [PMID 18495781, 24792400]; CD3G [PMID 18495781, 24792400]; CYP27B1 [PMID 16494812, 18495781, 21542014, 26704532]; FGF23 [PMID 15264182, 15917335, 16020653, 18495781]; GC [PMID 6894152, 18495781]; PTH [PMID 15891005, 18495781].
MZF1 is affected by 17beta-estradiol [PMID 31614463]; 2,3,7,8-tetrachlorodibenzodioxine [PMID 12377990, 15345368]; 2-methylcholine [PMID 21179406]; Arsenic [PMID 25304211]; Selenium [PMID 19244175]; Zinc deficiency [PMID 16979875, 18593933]; benzo[a]pyrene [PMID 27901495]; butan-1-ol [PMID 29432896]; butanal [PMID 26079696]; calcitriol [PMID 18495781]; cyclosporin A [PMID 27989131]; deoxynivalenol [PMID 33890134]; dorsomorphin [PMID 27188386]; ethanol [PMID 29432896]; gallic acid [PMID 34408198]; isobutanol [PMID 29432896]; phorbol 13-acetate 12-myristate [PMID 16979875]; rotenone [PMID 34602532]; urethane [PMID 28818685]; valproic acid [PMID 23179753, 25979313, 26272509, 27188386, 29154799].
MZF1 is in a complex with CD14; ITGAM; RBM3.